Organism: Homo sapiens
Source: GPCRdb, gpcr class

Members (33):
- ADGRA1, ADGRA2, ADGRA3, ADGRB1, ADGRB2, ADGRB3, ADGRD1, ADGRD2, ADGRE1, ADGRE2, ADGRE3, ADGRE4P, ADGRE5, ADGRF1, ADGRF2P, ADGRF3, ADGRF4, ADGRF5, ADGRG1, ADGRG2, ADGRG3, ADGRG4, ADGRG5, ADGRG6, ADGRG7, ADGRL1, ADGRL2, ADGRL3, ADGRL4, ADGRV1, CELSR1, CELSR2, CELSR3

Category: Class B2 (Adhesion)